Organism: Homo sapiens
Source: TCDB, family

Members (5):
1. SLC13A1, SLC13A2, SLC13A3, SLC13A4, SLC13A5

Category: Divalent Anion:Na+ Symporter (DASS)